Reaction: 4-deoxy-4-sulfo-D-erythrose (MNXM1376841) = 4-deoxy-4-sulfo-D-erythrulose (MNXM1376888)
Mass and charge balanced.
Compounds:
- 4-deoxy-4-sulfo-D-erythrose (MNXM1376841; chebi:189857), C4H7O6S, charge -1, SMILES O=C[C@H](O)[C@H](O)CS(=O)(=O)[O-]
- 4-deoxy-4-sulfo-D-erythrulose (MNXM1376888; chebi:190015), C4H7O6S, charge -1, SMILES O=C(CO)[C@H](O)CS(=O)(=O)[O-]

The same reaction in each source database:
- KEGG: 4-Deoxy-4-sulfo-D-erythrose <=> 4-Deoxy-4-sulfo-D-erythrulose
- MetaCyc: 4-deoxy-4-sulfo-D-erythrose => 4-deoxy-4-sulfo-D-erythrulose
- Rhea: 4-deoxy-4-sulfo-D-erythrose = 4-deoxy-4-sulfo-D-erythrulose

Names: 4-deoxy-4-sulfo-D-erythrose ketose-aldose isomerase; 4-deoxy-4-sulfo-D-erythrose isomerase
EC numbers: 5.3.1.37 (4-deoxy-4-sulfo-D-erythrose isomerase)
Source identifiers: KEGG R13008, MetaCyc RXN-22971, Rhea 70807
MetaNetX MNXR201516
